Summary of osteoclast differentiation induced by integration of CSF-1R, RANK, immunoreceptor-like and integrin receptor signaling
Osteoclast Signal Transduction During Bone Metastasis Formation. Dávid S. Győri, et al. Front Cell Dev Biol. 2020;8:507. PMC7317091, F1

Summary of osteoclast differentiation induced by integration of CSF-1R, RANK, immunoreceptor-like and integrin receptor signaling. CSF-1 and its receptor CSF-1R activate the MAPK cascade pathway leading to the survival and proliferation of preosteoclasts. RANKL and its receptor RANK transduce signals via the adaptor molecule TRAF6, which activates the NF-κB and MAPK pathways leading to the differentiation of osteoclasts. The expression of the master regulator of osteoclastogenesis, NFATc1, is driven by NF-κB and NFATc1. The activation of NFATc1 is also regulated by the costimulatory signaling pathways, where FcRγ, DAP12 and their associating partners (OSCAR and TREM2, respectively) recruit Syk, which further activates PLCγ2, resulting in the activation of calcium signaling. The calcium signaling activates then calcineurin, which in turn promotes NFATc1 expression. The calcium signal also induces Vav3 activation involved in αvβ3 integrin signaling, which leads to cytoskeletal reorganization and osteoclastic bone resorption.

Automatic matches of the figure's words to Homo sapiens gene names (unchecked): TREM2, CSF1, OSCAR, CSF1R, SYK, GRB2, TRAF6, PLCG2, VAV3, NFATC1
